Automatic matches of the figure's words to Homo sapiens gene names (unchecked): MLX, MTOR, KCNK3, TXNIP, STAT3

Caption: Schematic representation of TXNIP in mediating signaling pathway in cancer impediments. This picture represents how TXNIP is involved in cancer suppression via JAK/STAT, AMPK/mTOR, and PI3K/AKT signaling pathways. Note: Interleukins; JAK: Janus kinase; STAT: signal transducer and activator of transcription; HIF: Hypoxia-inducible factors; TXNIP: Thioredoxin-interacting protein; Trx: Thioredoxin; PI3K: Phosphatidylinositol 3 kinase; AKT: Protein Kinase B; RTK: Receptor tyrosine kinase; KCNK3: Potassium Channel, Subfamily K, Member 3; AMPK: AMP-activated protein kinase; mTOR: Mammalian target of rapamycin; GLUT1: Glucose transporter 1; G: Glucose; G6P: Glucose 6 phosphate; K: Potassium; p: Phosphorylation. The black line/arrow represents the regulating pathway, and the blue line represents the inhibitory role.
Paper: Immunomodulatory Role of Thioredoxin Interacting Protein in Cancer’s Impediments: Current Understanding and Therapeutic Implications. Ramkumar Katturajan, et al. Vaccines (Basel). 2022 Nov;10(11):1902. PMC9699629, F3
Pathway figure: Immunomodulatory Role of Thioredoxin Interacting Protein in Cancer’s Impediments: Current Understanding and Therapeutic Implications
